EC 2.8.2.25: flavonol 3-sulfotransferase

Class: Transferases (EC 2.-.-.-) > Transferring sulfur-containing groups (EC 2.8.-.-) > Sulfotransferases (EC 2.8.2.-)
Reaction catalysed:
- quercetin + 3'-phosphoadenylyl sulfate = quercetin 3-sulfate + adenosine 3',5'-bisphosphate + H(+)
Rhea reactions: quercetin + 3'-phosphoadenylyl sulfate = quercetin 3-sulfate + adenosine 3',5'-bisphosphate + H(+) (RHEA:13453)
Comments:
- Also acts on some other flavonol aglycones.

Swiss-Prot proteins (1 in 1 organisms):
- Flaveria chlorifolia (Clasping yellowtops): P52836
